Pathway figure: Proposed schematic of Akt pathway control in the UMSCC47, UPCI-SCC90, and the SQ20B cell lines
Paper: RADIATION RESPONSE IN TWO HPV INFECTED HEAD AND NECK CANCER CELL LINES IN COMPARISON TO A NON-HPV INFECTED CELL LINE AND RELATIONSHIP TO SIGNALING THROUGH AKT. Anjali K. Gupta, et al. Int J Radiat Oncol Biol Phys. ;74(3):928-933. PMC2766796, Figure 5
Automatic matches of the figure's words to Homo sapiens gene names (unchecked): PIK3R4, PIK3CD, AKT2, PIK3R3, EGFR, PIK3R6, PTEN, PIK3CA, PIK3R5, AKT1, PIK3CB, PIK3CG, AKT3
